Caption: Plant MAPK signaling pathway and the heatmap of the related genes under different stress times points for the heat-tolerant cultivar (T11) and between cultivars (T11 vs. T15). The heat map from left to right means T11_10 min vs. T11_ck, T11_30 min vs. T11_ck, T11_1 h vs. T11_ck, T11_4 h vs. T11_ck, T11_10 h vs. T11_ck, T11_10 min vs. T15_ 10 min, T11_30 min vs. T15_30 min, T11_1 h vs. T15_1 h, T11_4 h vs. T15_4 h, and T11_10 h vs. T15_T11_10 h. The “?” means it has not yet been resolved
Paper: Time-Series Transcriptomic Analysis of Contrasting Rice Materials under Heat Stress Reveals a Faster Response in the Tolerant Cultivar. Haiya Cai, et al. Int J Mol Sci. 2023 Jun;24(11). PMC10253628, F6
Pathway figure: Plant MAPK signaling pathway and the heatmap of the related genes under different stress times points for the heat-tolerant cultivar (T11) and between cultivars (T11 vs
